MNXR130451: reaction in the MetaNetX namespace

Reaction: acetyl-CoA + astromicin = N6'-N6'-Acetylfortimicin A + CoA
Not balanced or not checked.
Compounds:
- acetyl-CoA (MNXM1104266; chebi:57288), C23H34N7O17P3S, charge -4, SMILES CC(=O)SCCNC(=O)CCNC(=O)[C@H](O)C(C)(C)COP(=O)([O-])OP(=O)([O-])OC[C@H]1O[C@@H](N2C=NC3=C2N=CN=C3N)[C@H](O)[C@@H]1OP(=O)([O-])[O-]
- astromicin (MNXM42894; chebi:37923), C17H35N5O6, charge 0, SMILES CO[C@H]1[C@@H](O)[C@H](N)[C@@H](O[C@H]2O[C@H]([C@H](C)N)CC[C@H]2N)[C@H](O)[C@@H]1N(C)C(=O)CN
- N6'-N6'-Acetylfortimicin A (MNXM168651; sabiorkM:26455)
- CoA (MNXM727276; chebi:57287), C21H32N7O16P3S, charge -4, SMILES CC(C)(COP(=O)([O-])OP(=O)([O-])OC[C@H]1O[C@@H](N2C=NC3=C2N=CN=C3N)[C@H](O)[C@@H]1OP(=O)([O-])[O-])[C@@H](O)C(=O)NCCC(=O)NCCS
EC numbers: 2.3.1

The same reaction in each source database:
- SABIO-RK 11370: Acetyl-CoA + Fortimicin A = Coenzyme A + N6'-N6'-Acetylfortimicin A
